Dimethoate: biotransformation pathway (enviPath, EAWAG-SOIL)

The aerobic route of degradation of dimethoate was studied in single radiolabelled study on one soil. The study was conducted according to the principles of GLP even though it was reported in 1989. The study was conducted at 22°C in the dark. During the course of the study, degradation of dimethoate was relatively rapid, reducing from 96.2% AR at day 0 to 1.9% AR at day 7. Low levels of metabolites were found, with two individual metabolites being identified. These were O-desmethyl dimethoate being found at maximum 2.0% AR at day 2 and O,O-dimethyl thiophosphoric acid found at maximum 0.7% also on day 2. ‘Other’ metabolites were detected at a maximum of 8.2% AR on day 4, but this fraction was composed of up to 13 components, with the maximum individual component at any time being 2.0% AR. It should be noted that the study used a single radiolabelling position, in the methoxy positions. The production of O,O-dimethyl thiophosphoric acid in this study indicates that a significant portion of the molecule was lost. This fragment is most likely to be N-methyl-2-sulfanyl acetamide. The notifier has argued that the carboxy- labelling position was used in the lysimeter and dark sediment/water studies and would have allowed detection of this metabolite if it was formed. This substance was used as a reference standard in the analysis of both studies and never detected in soil, leachate, water or sediment samples. Given the structure of this compound, it is likely that this would be subject to relatively rapid degradation and it would not be expected to accumulate to levels of any significance. Therefore the Rapporteur considers that sufficient information is available on the radiolabelled route of degradation of the active substance. Unextracted residues reached a maximum of 20.9% at day 30, with a trend for reduction thereafter, such that there was 16.2% AR unextracted at day 181; at day 90, unextracted residues were 16.0% AR. Total volatiles reached 74.7% AR at day 181, the majority (74.43% AR) being CO2; at day 90, volatiles were 70.2%, the majority of which would be CO2. Thus it appears that dimethoate is significantly mineralised under aerobic conditions. The mass balance was variable throughout the study, at times falling below 90% AR, but is generally considered acceptable as there was no consistent trend towards increasing loss as the study progressed.